Synthesis and degradation of ketone bodies (pae00072)

Organism: Pseudomonas aeruginosa PAO1
Source: PAMDB

Proteins:
Acetyl-CoA acetyltransferase (atoB, PA2001)

Metabolites:
Acetoacetyl-CoA; Acetyl-CoA; Coenzyme A